Type: protein
Organism: Homo sapiens

Targets:
1. [this protein] up-regulates the activity of HDAC1 by binding. PMID 19505873
2. [this protein] up-regulates the activity of NFIA by binding. PMID 19505873
3. [this protein] up-regulates the activity of SP1 by binding. PMID 19505873
4. [this protein] increases the expression of SALL2 by transcriptional regulation (indirect). PMID 21228219
5. [this protein] represses the expression of MDM2 by transcriptional regulation (indirect). PMID 19505873

Regulator: TFAP4
Identifier: Q01664
Protein name: Transcription factor AP-4